MNXR144623: murein polymerizing transglycosylase 2 (three linked units)

Reaction: di-trans,octa-cis-undecaprenyl diphosphate [side 1] + a peptidoglycan trimer with pentapeptide stems (meso-diaminopimelate containing) [side 2] = di-trans,octa-cis-undecaprenyl diphospho-[N-acetyl-alpha-D-glucosaminyl-(1->4)]-N-acetyl-alpha-D-muramoyl-L-alanyl-D-glutamyl-meso-2,6-diaminopimeloyl-D-alanyl-D-alanine [side 1] + peptidoglycan dimer with pentapeptide stems (meso-diaminopimelate containing) [side 2]
Not balanced or not checked. Transport between compartments.
Compounds:
- di-trans,octa-cis-undecaprenyl diphosphate (MNXM1364683; chebi:58405), C55H89O7P2, charge -3, SMILES CC(C)=CCC/C(C)=C/CC/C(C)=C/CC/C(C)=C\CC/C(C)=C\CC/C(C)=C\CC/C(C)=C\CC/C(C)=C\CC/C(C)=C\CC/C(C)=C\CC/C(C)=C\COP(=O)([O-])OP(=O)([O-])[O-]
- a peptidoglycan trimer with pentapeptide stems (meso-diaminopimelate containing) (MNXM740230; metacycM:CPD0-2213), C120H186N24O63, charge -6, SMILES CC(=O)N[C@H]1[C@H](O[C@@H]2C3COC(O3)[C@H](NC(C)=O)[C@H]2O[C@H](C)C(=O)N[C@@H](C)C(=O)N[C@H](CCC(=O)N[C@@H](CCC[C@@H]([NH3+])C(=O)[O-])C(=O)N[C@H](C)C(=O)N[C@H](C)C(=O)[O-])C(=O)[O-])O[C@H](CO)[C@@H](O[C@@H]2O[C@H](CO)[C@@H](O[C@@H]3O[C@H](CO)[C@@H](O[C@@H]4O[C@H](CO)[C@@H](O[C@@H]5O[C@H](CO)[C@@H](O)[C@H](O)[C@H]5NC(C)=O)[C@H](O[C@H](C)C(=O)N[C@@H](C)C(=O)N[C@H](CCC(=O)N[C@@H](CCC[C@@H]([NH3+])C(=O)[O-])C(=O)N[C@H](C)C(=O)N[C@H](C)C(=O)[O-])C(=O)[O-])[C@H]4NC(C)=O)[C@H](O)[C@H]3NC(C)=O)[C@H](O[C@H](C)C(=O)N[C@@H](C)C(=O)N[C@H](CCC(=O)N[C@@H](CCC[C@@H]([NH3+])C(=O)[O-])C(=O)N[C@H](C)C(=O)N[C@H](C)C(=O)[O-])C(=O)[O-])[C@H]2NC(C)=O)[C@@H]1O
- di-trans,octa-cis-undecaprenyl diphospho-[N-acetyl-alpha-D-glucosaminyl-(1->4)]-N-acetyl-alpha-D-muramoyl-L-alanyl-D-glutamyl-meso-2,6-diaminopimeloyl-D-alanyl-D-alanine (MNXM1370101; chebi:61388), C95H152N8O28P2, charge -4, SMILES CC(=O)N[C@H]1[C@H](O[C@H]2[C@H](O[C@H](C)C(=O)N[C@@H](C)C(=O)N[C@H](CCC(=O)N[C@@H](CCC[C@@H]([NH3+])C(=O)[O-])C(=O)N[C@H](C)C(=O)N[C@H](C)C(=O)[O-])C(=O)[O-])[C@@H](NC(C)=O)[C@@H](OP(=O)([O-])OP(=O)([O-])OC/C=C(/C)CC/C=C(/C)CC/C=C(/C)CC/C=C(/C)CC/C=C(/C)CC/C=C(/C)CC/C=C(/C)CC/C=C(/C)CC/C=C(\C)CC/C=C(\C)CCC=C(C)C)O[C@@H]2CO)O[C@H](CO)[C@@H](O)[C@@H]1O
- peptidoglycan dimer with pentapeptide stems (meso-diaminopimelate containing) (MNXM741012; metacycM:CPD0-2283), C80H126N16O43, charge -4, SMILES CC(=O)N[C@@H]1[C@@H](O[C@H](C)C(=O)N[C@@H](C)C(=O)N[C@H](CCC(=O)N[C@@H](CCC[C@@H]([NH3+])C(=O)[O-])C(=O)N[C@H](C)C(=O)N[C@H](C)C(=O)[O-])C(=O)[O-])[C@H](O[C@@H]2O[C@H](CO)[C@@H](OC3O[C@H](CO)[C@@H](O[C@@H]4O[C@H](CO)[C@@H](O)[C@H](O)[C@H]4NC(C)=O)[C@H](O[C@H](C)C(=O)N[C@@H](C)C(=O)N[C@H](CCC(=O)N[C@@H](CCC[C@@H]([NH3+])C(=O)[O-])C(=O)N[C@H](C)C(=O)N[C@H](C)C(=O)[O-])C(=O)[O-])[C@H]3NC(C)=O)[C@H](O)[C@H]2NC(C)=O)[C@@H](CO)O[C@@H]1O

The same reaction in each source database:
- ModelSEED rxn08958 (murein polymerizing transglycosylase 2 (three linked units); MPTG2): Undecaprenyl-diphospho-N-acetylmuramoyl--N-acetylglucosamine-L-ala-D-glu-meso-2-6-diaminopimeloyl-D-ala-D-ala [inside] + two linked disacharide pentapeptide murein units (uncrosslinked, middle of chain) [outside] = Bactoprenyl diphosphate [inside] + three linked disacharide pentapeptide murein units (uncrosslinked, middle of chain) [outside]
